Retinoic acid synthesis and signaling
Estrogen regulates the expression of retinoic acid synthesis enzymes and binding proteins in mouse skin. Helen B. Everts, et al. Nutr Res. ;94:10-24. PMC8845065, F6

The pathway of RA synthesis and signaling is diagramed for each condition with effects in female mice on the left and male mice on the right. First letter capital followed by lower case and italic indicates mRNA, while all capital letters indicates proteins. Genes or proteins significantly greater than controls (p < 0.05) are indicated by black boxes with white text. Genes or proteins significantly lower than controls (p < 0.05) are indicated by black text with no boxes. SG = sebaceous gland, Epi = epidermis, HF = hair follicle, DC = dendritic cell.

Possible Homo sapiens genes, matched automatically to the figure's text: DHRS9, ALDH1A2, ALDH1A3, CRABP2, RARB, ALDH1A1, RARA
Possible Mus musculus genes, matched automatically to the figure's text: Dhrs9, epi, Aldh1a2, Aldh1a3, Crabp2, Rarb, Rara, Loca1, hf
